RHEA:33839: 7-geranyloxy-5-hydroxy-2-methoxy-3-methylnaphthalene-1,4-dione synthase

Enzyme classification: EC 2.5.1.125, 7-geranyloxy-5-hydroxy-2-methoxy-3-methylnaphthalene-1,4-dione synthase
Equation: 2-O,3-dimethylflaviolin + (2E)-geranyl diphosphate + H(+) = 7-O-geranyl-2-O,3-dimethylflaviolin + diphosphate
Left side:
- 2-O,3-dimethylflaviolin [2-O,3-dimethylflaviolin-7-olate]: CHEBI:78589; formula C12H9O5, charge -1; SMILES COC1=C(C)C(=O)c2c(O)cc([O-])cc2C1=O
- (2E)-geranyl diphosphate [geranyl diphosphate(3−)]: CHEBI:58057; formula C10H17O7P2, charge -3; SMILES CC(C)=CCC/C(C)=C/COP(=O)([O-])OP(=O)([O-])[O-]
- H(+) [hydron]: CHEBI:15378; formula H, charge 1; SMILES [H+]
Right side:
- 7-O-geranyl-2-O,3-dimethylflaviolin: CHEBI:78590; formula C22H26O5, charge 0; SMILES COC1=C(C)C(=O)c2c(O)cc(OC/C=C(\C)CCC=C(C)C)cc2C1=O
- diphosphate [diphosphate(3−)]: CHEBI:33019; formula HO7P2, charge -3; SMILES O=P([O-])([O-])OP(=O)([O-])O
Reaction SMILES (left to right): COC1=C(C)C(=O)C2=C(C=C([O-])C=C2O)C1=O.CC(C)=CCC/C(C)=C/COP(=O)([O-])OP(=O)([O-])[O-].[H+]>>COC1=C(C)C(=O)C2=C(C=C(OC/C=C(\C)CCC=C(C)C)C=C2O)C1=O.O=P([O-])([O-])OP(=O)([O-])O
Status: approved, chemically balanced.
Cross-references: MetaCyc RXN-15425

Enzymes curated in Swiss-Prot (1 proteins, 1 organisms):
- Streptomyces sp. (strain KO-3988): fur7, Furaquinocin biosynthesis prenyltransferase (Q2L6E3; experimental; PMID:20937800)

Literature: PMID:20937800
